Text mining of the figure suggests these Homo sapiens genes: ATF4, MICE, RUNX2, NFATC1, ACP5, CTSK, OSCAR, 100187907, CSF1R, ADGRE1, OSM, C3

Caption: Molecular mechanism of PGRN in osteoporosis. (A) PGRN and E2 could significantly inhibit OC activity, while si-PGRN could significantly induce OC activity. At low E2 concentrations, PGRN acts as a chaperone protein to assist the binding of E2 to ERα. However, at high E2 concentrations, PGRN cannot play a normal molecular chaperone role, interfering with the binding of E2 to ERα. The effects of PGRN, E2 and PGRN+E2 on promoting osteogenesis and inhibiting OC were significantly weakened after ko-ERα. PGRN, E2 and PGRN+E2 could significantly up regulate the levels of p-PERK, p-eIF2α and ATF4, and activate the PERK/p-eIF2α signalling pathway. After ko-ERα and ko-PGRN, the results were opposite, while r-PGRN could partially restore the function of PERK/p-eIF2α signalling pathway. In addition, in ko-PGRN cells, after ko-ERα, r-PGRN treatment did not significantly reduce PERK/p-eIF2α signal transduction. (B) The levels of PGRN in serum and bone marrow fluid of OVX mice were significantly increased. In RANKL treated mbmms, PGRN mRNA and protein levels were significantly increased in a time-dependent manner. si-PGRN significantly inhibited the gene expression of PGRN, down regulated the expression levels of TRAP, NFATc1 and OSCAR, and reduced the number of TRAP+MNCs. In the presence of RANKL, r-PGRN reversed the above results, and PGRN significantly increased the expression of PIRO, ko-PGRN could significantly reduce the expression of PIRO, while si-PIRO significantly inhibited the formation of MNCs, reduced the number of TRAP+MNCs and PIRO mRNA level, r-PGRN partially restored MNCs inhibited by PIRO transfection. (C) PGRN could significantly increase the level of Estrogens, and PGRN and Estrogens could up regulate the expression of osteogenic markers Runx2, OPG and DMP1, and down regulate the expression of OC related markers NFATc1, ACP5 and CTSK. When PGRN+Estrogens co acted, the regulatory effect was more obvious. GRN was expressed in mouse bone tissue and cultured OB from BMSCs. ko-GRN led to a significant reduction in GRN mRNA levels, OC markers CTSK and ACP5 expression in bone and cultured OB from male and female mice with ko-PGRN. In contrast, the expression of TRAP-positive cells, immature OC-associated genes Csf1r, Adgre1 and C1q, and the expression of osteogenesis-related factors C3 and Osm in mouse OC were increased in distal femoral trabeculae
Paper: Molecular mechanisms and targeted therapy of progranulin in metabolic diseases. Xiaxia Wang, et al. Front Endocrinol (Lausanne). 2025;16(NA). PMC12021630, F6
Pathway figure: Molecular mechanism of PGRN in osteoporosis
